MNXR181275: alcohol dehydrogenase [NAD(P)+]

Reaction: NADH (MNXM10) + (R)-(+)-citronellal (MNXM5387) = (1R,2S,4R)-borneol (MNXM733357) + NAD(+) (MNXM8)
Not balanced or not checked.
Compounds:
- NADH (MNXM10; chebi:57945), C21H27N7O14P2, charge -2, SMILES NC(=O)C1=CN([C@@H]2O[C@H](COP(=O)([O-])OP(=O)([O-])OC[C@H]3O[C@@H](N4C=NC5=C4N=CN=C5N)[C@H](O)[C@@H]3O)[C@@H](O)[C@H]2O)C=CC1
- (R)-(+)-citronellal (MNXM5387; chebi:299), C10H18O, charge 0, SMILES CC(C)=CCC[C@@H](C)CC=O
- (1R,2S,4R)-borneol (MNXM733357; chebi:15393), C10H18O, charge 0, SMILES CC1(C)[C@@H]2CC[C@@]1(C)[C@@H](O)C2
- NAD(+) (MNXM8; chebi:57540), C21H26N7O14P2, charge -1, SMILES NC(=O)C1=CC=C[N+]([C@@H]2O[C@H](COP(=O)([O-])OP(=O)([O-])OC[C@H]3O[C@@H](N4C=NC5=C4N=CN=C5N)[C@H](O)[C@@H]3O)[C@@H](O)[C@H]2O)=C1
EC numbers: 1.1.1.71 (alcohol dehydrogenase [NAD(P)(+)])

The same reaction in each source database:
- ModelSEED rxn35940 (alcohol dehydrogenase [NAD(P)+]; ALCOHOL-DEHYDROGENASE-NADP+-RXN.c.metaexp.CPD-12885_CPD-1903_NAD_NADH; alcohol dehydrogenase [NAD(P)]; alcohol:NAD(P)+ oxidoreductase; aldehyde reductase (NADPH/NADH); retinal reductase): NAD + H+ + d-Borneol = NADH + (R)-(+)-Citronellal
